# Fosinopril Action Pathway (SMP0000149, PW000227)

Organism: Homo sapiens
Category: Metabolite Pathway / Drug Action

## Summary
Fosinopril (trade name: Monopril) belongs to the class of drugs known as angiotensin-converting enzyme (ACE) inhibitors and is used primarily to lower high blood pressure (hypertension). This drug can also be used in the treatment of congestive heart failure and type II diabetes. Fosinopril is a prodrug which, following oral administration, undergoes biotransformation in vivo into its active form fosinoprilat via cleavage of its ester group by the liver. Angiotensin-converting enzyme (ACE) is a component of the body's renin–angiotensin–aldosterone system (RAAS) and cleaves inactive angiotensin I into the active vasoconstrictor angiotensin II. ACE (or kininase II) also degrades the potent vasodilator bradykinin. Consequently, ACE inhibitors decrease angiotensin II concentrations and increase bradykinin concentrations resulting in blood vessel dilation and thereby lowering blood pressure.

## Proteins
Angiotensinogen (AGT, P01019); Angiotensin-converting enzyme (ACE, P12821); Renin (REN, P00797)

## Metabolites
Angiotensin I; Angiotensin II; Fosinopril; Fosinoprilat

## Reactions
1. Transport: Angiotensin-converting enzyme (ACE) => Angiotensin-converting enzyme (ACE)
2. Transport: Angiotensinogen (AGT) => Angiotensinogen (AGT)
3. Angiotensinogen (AGT) => Unknown + Angiotensin I; enzyme: Renin (REN); EC 3.4.23.15
4. Angiotensin I => Angiotensin II; enzyme: Angiotensin-converting enzyme (ACE)
5. Transport: Renin (REN) => Renin (REN)
6. Fosinopril => Fosinoprilat
7. Transport: Fosinoprilat => Fosinoprilat

## Regulation
Inhibition (-): Fosinoprilat inhibition of Angiotensin-converting enzyme; Fosinoprilat; Angiotensin-converting enzyme (ACE)

## Linked pathways
Fosinoprilat inhibition of Angiotensin-converting enzyme

## References
PMID 9211084, PMID 1649623, PMID 10769174, PMID 10969042, PMID 6324167, PMID 3530608, PMID 6391881, PMID 6089875, PMID 2924688, PMID 1692023, PMID 29190205, PMID 23886814, PMID 24459521, PMID 19427492